ceramide signaling pathway
Signed pathway graph from BioCarta. Organism: Homo sapiens.
Genes (28): AIFM1, BAD, BAG4, BAX, BCL2, BIRC3, CASP8, CRADD, CYCS, FADD, KSR1, MADD, MAP2K1, MAP2K2, MAP2K4, MAP3K1, MAP4K4, MAPK1, MAPK3, MAPK8, NSMAF, RAF1, RELA, RIPK1, SMPD1, TNF, TRADD, TRAF2

- BCL2 inhibits (-) CYCS; PDCD8
- FADD is released or formed from FADD/Caspase 8
- I-kappa-B-alpha/RELA/p50/ubiquitin promotes (+) protein ubiquitination (process); degradation (process)
- RELA/p50 activates or gives rise to (+) CASP8
- RELA/p50 promotes (+) degradation (process)
- TNF/TNF R/SODD is a complex of TNF, TNF R/SODD
- TNF/TNF R/TRADD/MADD/cIAP/RIP/TRAF2/RAIDD is a complex of RIPK1, MADD, BIRC3, TRAF2, TRADD, CRADD, TNF/TNF R/SODD
- TNF/TNF R/TRADD/MADD/cIAP/RIP/TRAF2/RAIDD activates or gives rise to (+) NSMAF; SMPD1; MAP4K4
- MAP4K4 activates or gives rise to (+) IKKs
- IKKs promotes (+) protein ubiquitination (process)
- NSMAF activates or gives rise to (+) ceramide
- CASP8 is released or formed from TNF/TNF R/TRADD/MADD/cIAP/RIP/TRAF2/RAIDD, FADD/Caspase 8
- BAG4 is released or formed from RIPK1, MADD, BIRC3, TRAF2, TRADD, CRADD, TNF/TNF R/SODD
- p50/RELA/I-kappa-B-alpha promotes (+) protein ubiquitination (process)
- response to UV activates or gives rise to (+) SMPD1
- response to heat activates or gives rise to (+) SMPD1
- response to hydrogen peroxide activates or gives rise to (+) SMPD1
- response to radiation activates or gives rise to (+) SMPD1
- SMPD1 activates or gives rise to (+) ceramide
- sphingomyelin activates or gives rise to (+) ceramide
- ceramide activates or gives rise to (+) MAP3K1; BAD; KSR; BAX
- BAX activates or gives rise to (+) PDCD8; CYCS
- KSR activates or gives rise to (+) RAF1
- RAF1 activates or gives rise to (+) MAP2K1
- BAD activates or gives rise to (+) PDCD8; CYCS
- MAP3K1 activates or gives rise to (+) MAP2K4
- MAP2K4 activates or gives rise to (+) MAPK8
- MAP2K1 activates or gives rise to (+) MAPK3; MAP2K2
- MAP2K2 activates or gives rise to (+) MAPK3; MAP2K2; MAP2K1
- MAPK1 activates or gives rise to (+) MAPK1; MAPK3
- MAPK3 activates or gives rise to (+) MAPK1